Automatic matches of the figure's words to Homo sapiens gene names (unchecked): RBX1, KEAP1, CUL3, PINK1, NQO1, CUL1, RELA, IL6, ICAM1

Caption: (a) Activation of the Nrf2 pathway: Silymarin enhances the nuclear translocation of nuclear factor erythroid 2-related factor 2 (Nrf2), leading to strengthening the cellular defence system against oxidative stress; (b) Inhibition of the NF-κB signalling pathway: Silymarin inhibits the phosphorylation and degradation of IκBα, by preventing nuclear translocation of NF-κB and reducing transcription of pro-inflammatory cytokines
Paper: Silymarin as a phytopharmaceutical agent: advances in mechanistic insights, formulation strategies, and pre-clinical applications. Mahewish Sayyad, et al. Front Pharmacol. 2025 Nov 27;16(NA). PMC12695834, F3
Pathway figure: Silymarin as a phytopharmaceutical agent: advances in mechanistic insights, formulation strategies, and pre-clinical applications
